Ortholog: vanadium-dependent nitrogenase beta chain
KEGG ortholog K22897
Symbol: vnfK
EC: 1.18.6.2

Reactions catalysed
12 Reduced ferredoxin + 12 H+ + Nitrogen + 40 ATP + 40 H2O <=> 12 Oxidized ferredoxin + 3 Hydrogen + 2 Ammonia + 40 ADP + 40 Orthophosphate (R12084)

Pathways
Nitrogen metabolism (map00910)
Metabolic pathways (map01100)
Nitrogen cycle (map01310)

Modules
Nitrogen fixation, nitrogen => ammonia (M00175)
Nitrogen cycle (M01069)

Functional classification
Enzymes > 1. Oxidoreductases > 1.18  Acting on iron-sulfur proteins as donors > 1.18.6  With dinitrogen as acceptor > 1.18.6.2  vanadium-dependent nitrogenase

Cross-references
COG: COG2710

References
Joerger RD et al. Nucleotide sequences and mutational analysis of the structural genes for nitrogenase 2 of Azotobacter vinelandii. J Bacteriol 172:3400-8 (1990) PMID:2345152
